Regulated entity: GEN1
Type: protein
Organism: Homo sapiens
Identifier: Q17RS7
Protein name: Flap endonuclease GEN homolog 1

Curated causal relations that act on it:
- DCAF11 (DDB1- and CUL4-associated factor 11) destabilizes GEN1 by binding.
  Evidence (PMID 31409866; Homo sapiens, HEK-293 cell): (WDR23) isoforms differentially ubiquitinate (GEN1). In the presence of the necessary components for a successful ubiquitination reaction (CUL4A-DDB1-WDR23 complex, UBE1, UBE2D1, ubiquitin, and ATP) GEN1 receives the addition of ubiquitin in a time dependent manner.
- Cullin4-RBX1-DDB1 (complex: RBX1, CUL4A, DDB1, CRBN) destabilizes GEN1 by polyubiquitination.
  Evidence (PMID 31409866; Homo sapiens, HEK-293 cell): (WDR23) isoforms differentially ubiquitinate (GEN1). In the presence of the necessary components for a successful ubiquitination reaction (CUL4A-DDB1-WDR23 complex, UBE1, UBE2D1, ubiquitin, and ATP) GEN1 receives the addition of ubiquitin in a time dependent manner.